Ortholog: tRNA-uridine aminocarboxypropyltransferase
KEGG ortholog K05812
Symbol: DTWD2, tapT
EC: 2.5.1.25

[Functional classification]
- KEGG Orthology (KO) > Not Included in Pathway or Brite > Unclassified: metabolism > Enzymes with EC numbers
- Enzymes > 2. Transferases > 2.5  Transferring alkyl or aryl groups, other than methyl groups > 2.5.1  Transferring alkyl or aryl groups, other than methyl groups (only sub-subclass identified to date) > 2.5.1.25  tRNA-uridine aminocarboxypropyltransferase

[Genes in model organisms]
- Homo sapiens (human): DTWD2
- Mus musculus (house mouse): Dtwd2
- Drosophila melanogaster (fruit fly): Dtwd2
- Arabidopsis thaliana (thale cress): AT2G41750
- Escherichia coli K-12 MG1655: tapT
- Rattus norvegicus (rat): Dtwd2
- Danio rerio (zebrafish): dtwd2
- Pseudomonas aeruginosa PAO1: PA1424, PA3606

[Cross-references]
- COG: COG3148
- GO: 0016432

[References]
- Meyer B et al. Identification of the 3-amino-3-carboxypropyl (acp) transferase enzyme responsible for acp3U formation at position 47 in Escherichia coli tRNAs. Nucleic Acids Res 48:1435-1450 (2020) doi:10.1093/nar/gkz1191
- Takakura M et al. Biogenesis and functions of aminocarboxypropyluridine in tRNA. Nat Commun 10:5542 (2019) doi:10.1038/s41467-019-13525-3
